Pathway: Dopaminergic Synapse
Organism: Homo sapiens
SIGNOR pathway: SIGNOR-DS

Causal relations, from stimulus to outcome:
glutamic acid (small molecule) [extracellular] up-regulates the activity of AMPA (protein family) [receptor] by chemical activation.
  Evidence (PMID 15919192; Homo sapiens): Glutamate receptor ion channels mediate excitatory responses at the majority of CNS synapses. The glutamate receptor ion channels (iGluRs) are abundantly expressed in the brain and spinal cord and mediate responses at the vast majority of excitatory synapses. Mammalian iGluRs are encoded by 18 genes that assemble to form four major families, the AMPA, kainate, NMDA and delta receptors. There are four AMPA receptor genes (GluR1–4); five kainate receptor genes (GluR5–7, plus KA1 and KA2); seven NMDA receptor genes (NR1, NR2A-D, NR3A and NR3B); and two delta subunits.

glutamic acid (small molecule) [extracellular] up-regulates the activity of NMDA (protein family) [receptor] by chemical activation.
  Evidence (PMID 24564659; Homo sapiens): Excitatory synaptic transmission in the mammalian brain is mediated primarily by the amino acid glutamate, activating two different groups of glutamate receptors: ionotropic and metabotropic.

dopamine (small molecule) [extracellular] up-regulates the activity of DRD4 [receptor] by chemical activation.
  Evidence (PMID 31160049; Homo sapiens, HEK-293A cell; Ligand-GPCR dataset): Here we systematically quantified ligand-induced interactions between 148 GPCRs and all 11 unique G alpha subunit C-termini. For each receptor, we probed chimeric G alpha subunit activation via a transforming growth factor-alpha (TGF alpha) shedding response in HEK293 cells lacking endogenous Gq/11- and G12/13- signaling.   We defined positive coupling if any member of the subfamily scored LogRAi ≥ -1 and negative coupling if all of the members scored LogRAi < -1 (Figure 3A-B). ROC analysis gives AUC = 0.78 (Figure S4A) when considering high-confidence known coupling data and suggested a threshold of LogRAi ≥ -1.0 for defining true couplings.   The score associated to this interaction has a LogRAi ≥ -1.0.

dopamine (small molecule) [extracellular] up-regulates the activity of DRD2 [receptor] by chemical activation.
  Evidence (PMID 31160049; Homo sapiens, HEK-293A cell; Ligand-GPCR dataset): Here we systematically quantified ligand-induced interactions between 148 GPCRs and all 11 unique G alpha subunit C-termini. For each receptor, we probed chimeric G alpha subunit activation via a transforming growth factor-alpha (TGF alpha) shedding response in HEK293 cells lacking endogenous Gq/11- and G12/13- signaling.   We defined positive coupling if any member of the subfamily scored LogRAi ≥ -1 and negative coupling if all of the members scored LogRAi < -1 (Figure 3A-B). ROC analysis gives AUC = 0.78 (Figure S4A) when considering high-confidence known coupling data and suggested a threshold of LogRAi ≥ -1.0 for defining true couplings.   The score associated to this interaction has a LogRAi ≥ -1.0.
  Evidence (PMID 1975644; Cricetulus griseus, CHO cell): Molecular cloning and characterization of a novel dopamine receptor (D3) as a target for neuroleptics. A dopamine receptor has been characterized which differs in its pharmacology and signalling system from the D1 or D2 receptor and represents both an autoreceptor and a postsynaptic receptor. Table1. pharmacology of D2 and D3 receptors expressed in CHO cells.
  Evidence (PMID 8301582; Cricetulus griseus, CHO cell): The most selective compound from this group were (+)butaclamol and domperidone which showed 5-fold D3 selectivity. A number of high affinity dopamine receptor agonists, including apomorphine and bromocriptine, also failed to demonstrate selectivity. In contrast, the natural ligand dopamine and the efficacious synthetic agonists quinpirole, (+)4-propyl-9-hydroxynapthoxazine (PHNO), 2-amino-6,7-dihydroxy-1,2,3,4-tetrahydronaphthalene (6,7-ADTN), 7-OH DPAT and N-0434 showed marked apparent human dopamine D3 (hD3) receptor selectivity. In the aminotetralin series, this selectivity was observed preferentially with analogs of the 6,7-rotamer compared with compounds from the 5,6-rotamer series. Functional coupling of the hD3 receptor was investigated in a number of cell lines in which the hD3 receptor was stably expressed, including CHO cells, the neuroblastoma-glioma hybrid cell line NG108-15 and a rat 1 fibroblast cell line.

dopamine (small molecule) [extracellular] up-regulates the activity of DRD3 [receptor] by chemical activation.
  Evidence (PMID 1975644; Cricetulus griseus, CHO cell): Molecular cloning and characterization of a novel dopamine receptor (D3) as a target for neuroleptics. A dopamine receptor has been characterized which differs in its pharmacology and signalling system from the D1 or D2 receptor and represents both an autoreceptor and a postsynaptic receptor. Table1. pharmacology of D2 and D3 receptors expressed in CHO cells.
  Evidence (PMID 8301582; Cricetulus griseus, CHO cell): The most selective compound from this group were (+)butaclamol and domperidone which showed 5-fold D3 selectivity. A number of high affinity dopamine receptor agonists, including apomorphine and bromocriptine, also failed to demonstrate selectivity. In contrast, the natural ligand dopamine and the efficacious synthetic agonists quinpirole, (+)4-propyl-9-hydroxynapthoxazine (PHNO), 2-amino-6,7-dihydroxy-1,2,3,4-tetrahydronaphthalene (6,7-ADTN), 7-OH DPAT and N-0434 showed marked apparent human dopamine D3 (hD3) receptor selectivity. In the aminotetralin series, this selectivity was observed preferentially with analogs of the 6,7-rotamer compared with compounds from the 5,6-rotamer series. Functional coupling of the hD3 receptor was investigated in a number of cell lines in which the hD3 receptor was stably expressed, including CHO cells, the neuroblastoma-glioma hybrid cell line NG108-15 and a rat 1 fibroblast cell line.
  Evidence (PMID 31160049; Homo sapiens, HEK-293A cell; Ligand-GPCR dataset): Here we systematically quantified ligand-induced interactions between 148 GPCRs and all 11 unique G alpha subunit C-termini. For each receptor, we probed chimeric G alpha subunit activation via a transforming growth factor-alpha (TGF alpha) shedding response in HEK293 cells lacking endogenous Gq/11- and G12/13- signaling.   We defined positive coupling if any member of the subfamily scored LogRAi ≥ -1 and negative coupling if all of the members scored LogRAi < -1 (Figure 3A-B). ROC analysis gives AUC = 0.78 (Figure S4A) when considering high-confidence known coupling data and suggested a threshold of LogRAi ≥ -1.0 for defining true couplings.   The score associated to this interaction has a LogRAi ≥ -1.0.

dopamine (small molecule) [extracellular] up-regulates the activity of DRD5 [receptor] by chemical activation.
  Evidence (PMID 31160049; Homo sapiens, HEK-293A cell; Ligand-GPCR dataset): Here we systematically quantified ligand-induced interactions between 148 GPCRs and all 11 unique G alpha subunit C-termini. For each receptor, we probed chimeric G alpha subunit activation via a transforming growth factor-alpha (TGF alpha) shedding response in HEK293 cells lacking endogenous Gq/11- and G12/13- signaling.   We defined positive coupling if any member of the subfamily scored LogRAi ≥ -1 and negative coupling if all of the members scored LogRAi < -1 (Figure 3A-B). ROC analysis gives AUC = 0.78 (Figure S4A) when considering high-confidence known coupling data and suggested a threshold of LogRAi ≥ -1.0 for defining true couplings.   The score associated to this interaction has a LogRAi ≥ -1.0.

dopamine (small molecule) [extracellular] up-regulates the activity of DRD1 [receptor] by chemical activation.
  Evidence (PMID 31160049; Homo sapiens, HEK-293A cell; Ligand-GPCR dataset): Here we systematically quantified ligand-induced interactions between 148 GPCRs and all 11 unique G alpha subunit C-termini. For each receptor, we probed chimeric G alpha subunit activation via a transforming growth factor-alpha (TGF alpha) shedding response in HEK293 cells lacking endogenous Gq/11- and G12/13- signaling.   We defined positive coupling if any member of the subfamily scored LogRAi ≥ -1 and negative coupling if all of the members scored LogRAi < -1 (Figure 3A-B). ROC analysis gives AUC = 0.78 (Figure S4A) when considering high-confidence known coupling data and suggested a threshold of LogRAi ≥ -1.0 for defining true couplings.   The score associated to this interaction has a LogRAi ≥ -1.0.

BDNF (Neurotrophic factor BDNF precursor form) [extracellular] up-regulates Synaptic_plasticity (phenotype) (indirect).
  Evidence (PMID 32603820; Homo sapiens, brain): BDNF is a central driver of synaptic plasticity and memory formation and its decreased levels may contribute to the degeneration of specific neuronal populations and progressive atrophy of neurons in the AD-affected brain

PPP1CA (Serine/threonine-protein phosphatase PP1-alpha catalytic subunit) down-regulates the activity of AMPA (protein family) [receptor] by dephosphorylation.
  Evidence (PMID 14751588; Homo sapiens): Dopamine and cyclic adenosine 3',5'-monophosphate-regulated phosphoprotein, 32 kDa (DARPP-32) is a key element of dopamine/D1/DARPP-32/protein phosphatase-1 (PP-1) signaling cascades of mammalian brain. Phosphorylation of AMPA receptors due to DARPP-32/PP1 signaling cascade increases AMPA channel activity and currents

PPP1CA down-regulates the activity of NMDA (protein family) [receptor] by dephosphorylation.
  Evidence (PMID 14751588; Homo sapiens, brain): DARPP-32/PP1 cascade modulates the physiological properties of NMDA and AMPA receptors, and activation of the DARPP-32/PP1 signaling leads to parallel increase in the phosphorylation of NMDA receptor subunits and intracellular Ca2+ levels

CDK5 (Cyclin-dependent kinase 5) up-regulates the activity of PPP1R1B by phosphorylation at Thr75 (RPNPCAYtPPSLKAV).
  Evidence (PMID 10604473; Rattus norvegicus, brain): We find that DARPP-32 is converted into an inhibitor of PKA when phosphorylated at threonine 75 by cyclin-dependent kinase 5 (Cdk5). Cdk5 phosphorylates DARPP-32 in vitro and in intact brain cells. Phospho-Thr 75 DARPP-32 inhibits PKA in vitro by a competitive mechanism.

DRD2 (Dopamine receptor D2) [receptor] up-regulates the activity of GNB5 by binding.
  Evidence (PMID 21303898; Homo sapiens): The D2-class dopamine receptors (D2, D3, and D4) couple to the Gi/o family of G proteins and thus induce inhibition of AC

DRD1 (Dopamine receptor D1) [receptor] up-regulates the activity of GNAL by binding.
  Evidence (PMID 31160049; Homo sapiens; GPCR-Ga dataset): Here we systematically quantified ligand-induced interactions between 148 GPCRs and all 11 unique G alpha subunit C-termini. For each receptor, we probed chimeric G alpha subunit activation via a transforming growth factor-alpha (TGF alpha) shedding response in HEK293 cells lacking endogenous Gq/11- and G12/13- signaling.   We defined positive coupling if any member of the subfamily scored LogRAi ≥ -1 and negative coupling if all of the members scored LogRAi < -1 (Figure 3A-B). ROC analysis gives AUC = 0.78 (Figure S4A) when considering high-confidence known coupling data and suggested a threshold of LogRAi ≥ -1.0 for defining true couplings.   The score associated to this interaction has a LogRAi ≥ -1.0.

DRD1 [receptor] up-regulates the activity of GNAQ by binding.
  Evidence (PMID 31160049; Homo sapiens, HEK-293A cell; GPCR-Ga dataset): Here we systematically quantified ligand-induced interactions between 148 GPCRs and all 11 unique G alpha subunit C-termini. For each receptor, we probed chimeric G alpha subunit activation via a transforming growth factor-alpha (TGF alpha) shedding response in HEK293 cells lacking endogenous Gq/11- and G12/13- signaling.   We defined positive coupling if any member of the subfamily scored LogRAi ≥ -1 and negative coupling if all of the members scored LogRAi < -1 (Figure 3A-B). ROC analysis gives AUC = 0.78 (Figure S4A) when considering high-confidence known coupling data and suggested a threshold of LogRAi ≥ -1.0 for defining true couplings.   The score associated to this interaction has a LogRAi ≥ -1.0.

DRD4 (Dopamine receptor D4) [receptor] up-regulates the activity of GNB5 by binding.
  Evidence (PMID 21303898; Homo sapiens): The D2-class dopamine receptors (D2, D3, and D4) couple to the Gi/o family of G proteins and thus induce inhibition of AC

DRD5 (Dopamine receptor D5) [receptor] up-regulates the activity of GNAL by binding.
  Evidence (PMID 31160049; Homo sapiens, HEK-293A cell; GPCR-Ga dataset): Here we systematically quantified ligand-induced interactions between 148 GPCRs and all 11 unique G alpha subunit C-termini. For each receptor, we probed chimeric G alpha subunit activation via a transforming growth factor-alpha (TGF alpha) shedding response in HEK293 cells lacking endogenous Gq/11- and G12/13- signaling.   We defined positive coupling if any member of the subfamily scored LogRAi ≥ -1 and negative coupling if all of the members scored LogRAi < -1 (Figure 3A-B). ROC analysis gives AUC = 0.78 (Figure S4A) when considering high-confidence known coupling data and suggested a threshold of LogRAi ≥ -1.0 for defining true couplings.   The score associated to this interaction has a LogRAi ≥ -1.0.

DRD5 [receptor] up-regulates the activity of GNAQ by binding.
  Evidence (PMID 31160049; Homo sapiens, HEK-293A cell; GPCR-Ga dataset): Here we systematically quantified ligand-induced interactions between 148 GPCRs and all 11 unique G alpha subunit C-termini. For each receptor, we probed chimeric G alpha subunit activation via a transforming growth factor-alpha (TGF alpha) shedding response in HEK293 cells lacking endogenous Gq/11- and G12/13- signaling.   We defined positive coupling if any member of the subfamily scored LogRAi ≥ -1 and negative coupling if all of the members scored LogRAi < -1 (Figure 3A-B). ROC analysis gives AUC = 0.78 (Figure S4A) when considering high-confidence known coupling data and suggested a threshold of LogRAi ≥ -1.0 for defining true couplings.   The score associated to this interaction has a LogRAi ≥ -1.0.

DRD3 (Dopamine receptor D3) [receptor] up-regulates the activity of GNB5 by binding.
  Evidence (PMID 21303898; Homo sapiens): The D2-class dopamine receptors (D2, D3, and D4) couple to the Gi/o family of G proteins and thus induce inhibition of AC

NMDA (protein family: GRIN2D, GRIN3B, GRIN1, GRIN2A, GRIN2B, GRIN2C, GRIN3A) [receptor] up-regulates Excitatory_synaptic_transmission (phenotype) (indirect).
  Evidence (PMID 24564659; Homo sapiens, neuron): Excitatory synaptic transmission in the mammalian brain is mediated primarily by the amino acid glutamate, activating two different groups of glutamate receptors: ionotropic and metabotropic.

AMPA (protein family: GRIA1, GRIA2, GRIA3, GRIA4) [receptor] up-regulates Excitatory_synaptic_transmission (phenotype) (indirect).
  Evidence (PMID 15919192; Homo sapiens, neuron): Glutamate receptor ion channels mediate excitatory responses at the majority of CNS synapses. The glutamate receptor ion channels (iGluRs) are abundantly expressed in the brain and spinal cord and mediate responses at the vast majority of excitatory synapses. Mammalian iGluRs are encoded by 18 genes that assemble to form four major families, the AMPA, kainate, NMDA and delta receptors. There are four AMPA receptor genes (GluR1–4); five kainate receptor genes (GluR5–7, plus KA1 and KA2); seven NMDA receptor genes (NR1, NR2A-D, NR3A and NR3B); and two delta subunits.

PPP1R1B (Protein phosphatase 1 regulatory subunit 1B) down-regulates the activity of PKA (protein family) by binding.
  Evidence (PMID 10604473; Homo sapiens, neuron): We find that DARPP-32 is converted into an inhibitor of PKA when phosphorylated at threonine 75 by cyclin-dependent kinase 5 (Cdk5). Cdk5 phosphorylates DARPP-32 in vitro and in intact brain cells. Phospho-Thr 75 DARPP-32 inhibits PKA in vitro by a competitive mechanism.

GNB5 (Guanine nucleotide-binding protein subunit beta-5) down-regulates the activity of ADCY5 by binding.
  Evidence (PMID 21303898; Homo sapiens, dopaminergic neuron): The D2-class dopamine receptors (D2, D3, and D4) couple to the Gi/o family of G proteins and thus induce inhibition of AC

GNAL (Guanine nucleotide-binding protein G(olf) subunit alpha) up-regulates the activity of ADCY5 by binding.
  Evidence (PMID 21303898; Homo sapiens, dopaminergic neuron): D1-class dopamine receptors (D1 and D5) activate the G s/olf family of G proteins to stimulate cAMP produc tion by AC and are found exclusively postsynaptically on dopamine-receptive cells, such as GABA-ergic medium spiny neurons (MSNs) in the striatum.

GNAQ (Guanine nucleotide-binding protein G(q) subunit alpha) up-regulates PLCB1 by binding.
  Evidence (PMID 8245028; Homo sapiens): The beta- but not the gamma- and delta-type isozymes of inositol phospholipid-specific phospholipase c (plc) are activated by g protein alpha q and beta gamma subunits.

PKA (protein family: PRKACA, PRKACG, PRKACB) up-regulates the activity of CREB1 [nuclear factor] by phosphorylation at Ser119 (EILSRRPsYRKILND).
  Evidence (PMID 8386317; Homo sapiens): CREB is phosphorylated on Ser133 by PKA (protein kinase A), promoting the recruitment of the co-activator proteins CBP (CREB-binding protein) and p300; this has been proposed to increase the transcription of CREB-dependent genes.

ADCY5 (Adenylate cyclase type 5) up-regulates the quantity of 3',5'-cyclic AMP (small molecule) by chemical modification.
  Evidence (PMID 15385642; Homo sapiens): Adenylyl cyclases (AC), a family of enzymes that catalyze the synthesis of cyclic AMP, are critical regulators of cellular functions.

PLCB1 (1-phosphatidylinositol 4,5-bisphosphate phosphodiesterase beta-1) up-regulates the quantity of 1D-myo-inositol 1,4,5-trisphosphate (small molecule) by chemical modification.
  Evidence (PMID 23880553; in vitro): Phospholipase C (PLC) enzymes convert phosphatidylinositol-4,5-bisphosphate into the second messengers diacylglycerol and inositol-1,4,5-triphosphate.

CREB1 (Cyclic AMP-responsive element-binding protein 1) [nuclear factor] up-regulates the quantity of BDNF [extracellular] by transcriptional regulation.
  Evidence (PMID 32603820; Homo sapiens, brain): Brain-derived neurotrophic factor (BDNF) is a critical molecule for learning and memory. Brain BDNF levels correlate with cognitive status. Activation of CREB facilitates the transcription of crucial proteins for activity-dependent plasticity particularly BDNF.

1D-myo-inositol 1,4,5-trisphosphate (small molecule) up-regulates the activity of ITPR1 [receptor] by chemical activation.
  Evidence (PMID 24646566; Homo sapiens): The key event in activation of fluid secretion is an increase in intracellular [ca2+] ([ca2+]i) triggered by ip3-induced release of ca2+ from er via the ip3r. ip3rs determine the site of initiation and the pattern of [ca2+]i signal in the cell.

3',5'-cyclic AMP (small molecule) up-regulates the activity of PKA (protein family) by chemical activation.
  Evidence (PMID 26687711; Homo sapiens): Inactive PKA exists as a holoenzyme, comprised of two regulatory (R) subunits and two catalytic subunits . In the presence of cAMP, the holoenzyme becomes active by binding two cAMP molecules cooperatively to each R subunit, resulting in a conformational change in the R subunits, thus releasing the two C subunits to phosphorylate downstream targets

ITPR1 (Inositol 1,4,5-trisphosphate-gated calcium channel ITPR1) [receptor] up-regulates the quantity of calcium(2+) (small molecule) by chemical modification.
  Evidence (PMID 24646566; Homo sapiens): The key event in activation of fluid secretion is an increase in intracellular [ca2+] ([ca2+]i) triggered by ip3-induced release of ca2+ from er via the ip3r. ip3rs determine the site of initiation and the pattern of [ca2+]i signal in the cell.

calcium(2+) (small molecule) up-regulates Synaptic_plasticity (phenotype) (indirect).
  Evidence (PMID 29953871; Homo sapiens, neuron): Ca2+ is arguably the most important second messenger in the brain because of its pivotal roles in presynaptic neurotransmitter release, postsynaptic responses, and plasticity induction.

calcium(2+) (small molecule) up-regulates Excitatory_synaptic_transmission (phenotype) (indirect).
  Evidence (PMID 29953871; Homo sapiens, neuron): Ca2+ is arguably the most important second messenger in the brain because of its pivotal roles in presynaptic neurotransmitter release, postsynaptic responses, and plasticity induction.

Genes: ADCY5, BDNF, CDK5, CREB1, DRD1, DRD2, DRD3, DRD4, DRD5, GNAL, GNAQ, GNB5, GRIA1, GRIA2, GRIA3, GRIA4, GRIN1, GRIN2A, GRIN2B, GRIN2C, GRIN2D, GRIN3A, GRIN3B, ITPR1, PLCB1, PPP1CA, PPP1R1B, PRKACA, PRKACB, PRKACG